Curated chemical-gene interactions, Comparative Toxicogenomics Database
Organism: Chlorocebus aethiops

Effects on cell and tissue processes:
- the compound results in decreased viral entry into host cell, in Kidney, Cell Line (PMID 31167919)
- [the compound results in increased viral process] which results in decreased viral entry into host cell, in Kidney, Cell Line (PMID 31167919)
- the compound results in decreased viral process, in Kidney, Cell Line (PMID 31167919)

Compound: brilliant black 1 (MeSH C000298)
